A KEGG ortholog group

Name of this ortholog: small nucleolar RNA SNORA44
KEGG ortholog K26340
Symbol: SNORA44, ACA44

[Genes in model organisms]
  Homo sapiens (human): 124900437, SNORA44
  Mus musculus (house mouse): Snora44, Gm22341, Gm22622, Gm22723
  Rattus norvegicus (rat): 120093958, 120093959, 120100371
